MNXR185340: cysteine--tRNA ligase

Reaction: diphosphate (MNXM11) + AMP (MNXM728294) = a tRNACys (MNXM162355) + ATP (MNXM3) + L-cysteine (MNXM738068)
Not balanced or not checked.
Compounds:
- diphosphate (MNXM11; chebi:33019), HO7P2, charge -3, SMILES [H]OP(=O)([O-])OP(=O)([O-])[O-]
- AMP (MNXM728294; chebi:456215), C10H12N5O7P, charge -2, SMILES NC1=NC=NC2=C1N=CN2[C@@H]1O[C@H](COP(=O)([O-])[O-])[C@@H](O)[C@H]1O
- a tRNACys (MNXM162355; metacycM:CYS-tRNAs), C28H34N11O21P3*, charge -3, SMILES [*]OP(=O)([O-])OC[C@H]1O[C@@H](N2C=CC(N)=NC2=O)[C@H](O)[C@@H]1OP(=O)([O-])OC[C@H]1O[C@@H](N2C=CC(N)=NC2=O)[C@H](O)[C@@H]1OP(=O)([O-])OC[C@H]1O[C@@H](N2C=NC3=C(N)N=CN=C32)[C@H](O)[C@@H]1O
- ATP (MNXM3; chebi:30616), C10H12N5O13P3, charge -4, SMILES NC1=NC=NC2=C1N=CN2[C@@H]1O[C@H](COP(=O)([O-])OP(=O)([O-])OP(=O)([O-])[O-])[C@@H](O)[C@H]1O
- L-cysteine (MNXM738068; chebi:35235), C3H7NO2S, charge 0, SMILES [NH3+][C@@H](CS)C(=O)[O-]
EC numbers: 6.1.1.16 (cysteine--tRNA ligase)

The same reaction in each source database:
- ModelSEED rxn43736: ATP + L-Cysteine + CYS-tRNAs = PPi + AMP
